Imidazolone (cpd03703) in ModelSEED biochemistry

formula C3H4N2O, charge 0, mass 83.0; SMILES Oc1c[nH]cn1; InChIKey VKFMHRMTBYXHKO-UHFFFAOYSA-N

Synonyms: 3,5-dihydro-4H-imidazol-4-one; 4-Imidazolone; 4-imidazolone; Imidazol-4-one; imidazol-4-one

KEGG C06195; MetaCyc CPD-60; ChEBI 28470

Consumed in:
- H2O + Imidazolone => Formiminoglycine (rxn02827, EC 3.5.2.-)
- NH3 + Imidazolone => H2O + Aminoimidazole (rxn03234, EC 3.5.4.8)